Processing of tumor antigens recognized by CD8+ T cells
Human Tumor Antigens and Cancer Immunotherapy. Nathalie Vigneron. Biomed Res Int. 2015;2015:948501. PMC4487697, F2

Processing of tumor antigens recognized by CD8+ T cells. CTL recognize peptides that are produced by the degradation of cellular proteins by the proteasome. Four types of proteasome exist, two of which are represented here (standard proteasome and immunoproteasome). Peptides resulting from proteasome degradation are then transported in the lumen of the ER by the TAP transporter. Peptides bearing an extended N-terminus can be further trimmed by additional proteases such as ERAP1 before being loaded on HLA class I molecules with the help of the peptide loading complex, which is composed of TAP, tapasin (Tpn), the oxidoreductase ERp57, and the chaperone calreticulin (CRT). Peptide/HLA complexes are then transferred to the cell surface through the secretory pathway.
